Graphene oxide and reduced graphene oxide induced neural pheochromocytoma-derived PC12 cell lines apoptosis and cell cycle alterations via the ERK signaling pathways.
Graphene oxide and reduced graphene oxide induced neural pheochromocytoma-derived PC12 cell lines apoptosis and cell cycle alterations via the ERK signaling pathways. Yiyuan Kang, et al. Int J Nanomedicine. 2017;12:5501-5510. PMC5546784, Figure 8

Schematic diagram of the GO and rGO nanosheets-induced effects on PC12 cell cycle arrest and apoptosis.Note: Graphene nanosheets are endocytosed and activate the ERK signaling pathway to regulate the cell cycle and to induce apoptosis.Abbreviations: GO, graphene oxide; rGO, reduced graphene oxide.
